Summary of pro-angiogenic effects of DQP in CAD rats
Pro-angiogenic Role of Danqi Pill Through Activating Fatty Acids Oxidation Pathway Against Coronary Artery Disease. Shihong Jiao, et al. Front Pharmacol. 2018;9:1414. PMC6289089, F7

Summary of pro-angiogenic effects of DQP in CAD rats. Fatty acids oxidation axis PPARα-CD36-CPT1A is involved in the pro-angiogenic roles of DQP against CAD. The pro-angiogenic effects of DQP is probably mediated through up-regulating key enzymes in fatty acids oxidation pathway which is involved in proliferation of endothelial cells.
